Pathway: peptidoglycan biosynthesis
Organism: Chlorobium luteolum (strain DSM 273 / BCRC 81028 / 2530) (Pelodictyon luteolum)

Class: Cell wall biogenesis

Member: D-alanine--D-alanine ligase, gene ddl (Plut_1331), UniProt Q3B391, EC 6.3.2.4
  2 D-alanine + ATP = D-alanyl-D-alanine + ADP + phosphate + H(+) [RHEA:11224]
  Cofactors: Mg(2+), Mn(2+)
  Location: Cytoplasm
  Evidence for the pathway: by sequence model
Member: Phospho-N-acetylmuramoyl-pentapeptide-transferase, gene mraY (Plut_2113), UniProt Q3B126, EC 2.7.8.13
  UDP-N-acetyl-alpha-D-muramoyl-L-alanyl-gamma-D-glutamyl-meso-2,6-diaminopimeloyl-D-alanyl-D-alanine + di-trans,octa-cis-undecaprenyl phosphate = di-trans,octa-cis-undecaprenyl diphospho-N-acetyl-alpha-D-muramoyl-L-alanyl-D-glutamyl-meso-2,6-diaminopimeloyl-D-alanyl-D-alanine + UMP [RHEA:28386]
  Cofactors: Mg(2+)
  Location: Cell inner membrane; Multi-pass membrane protein
  Function: Catalyzes the initial step of the lipid cycle reactions in the biosynthesis of the cell wall peptidoglycan: transfers peptidoglycan precursor phospho-MurNAc-pentapeptide from UDP-MurNAc-pentapeptide onto the lipid carrier undecaprenyl phosphate, yielding undecaprenyl-pyrophosphoryl-MurNAc-pentapeptide, known as lipid I.
  Evidence for the pathway: by sequence model
Member: UDP-N-acetylglucosamine 1-carboxyvinyltransferase, gene murA (Plut_0561), UniProt Q3B5D7, EC 2.5.1.7
  phosphoenolpyruvate + UDP-N-acetyl-alpha-D-glucosamine = UDP-N-acetyl-3-O-(1-carboxyvinyl)-alpha-D-glucosamine + phosphate [RHEA:18681]
  Location: Cytoplasm
  Function: Cell wall formation. Adds enolpyruvyl to UDP-N-acetylglucosamine.
  Evidence for the pathway: by sequence model
Member: UDP-N-acetylmuramate--L-alanine ligase, gene murC (Plut_2109), UniProt Q3B130, EC 6.3.2.8
  UDP-N-acetyl-alpha-D-muramate + L-alanine + ATP = UDP-N-acetyl-alpha-D-muramoyl-L-alanine + ADP + phosphate + H(+) [RHEA:23372]
  Location: Cytoplasm
  Evidence for the pathway: by sequence model
Member: UDP-N-acetylmuramoylalanine--D-glutamate ligase, gene murD (Plut_2112), UniProt Q3B127, EC 6.3.2.9
  UDP-N-acetyl-alpha-D-muramoyl-L-alanine + D-glutamate + ATP = UDP-N-acetyl-alpha-D-muramoyl-L-alanyl-D-glutamate + ADP + phosphate + H(+) [RHEA:16429]
  Location: Cytoplasm
  Function: Cell wall formation. Catalyzes the addition of glutamate to the nucleotide precursor UDP-N-acetylmuramoyl-L-alanine (UMA).
  Evidence for the pathway: by sequence model
Member: UDP-N-acetylglucosamine--N-acetylmuramyl-(pentapeptide) pyrophosphoryl-undecaprenol N-acetylglucosamine transferase, gene murG (Plut_2110), UniProt Q3B129, EC 2.4.1.227
  di-trans,octa-cis-undecaprenyl diphospho-N-acetyl-alpha-D-muramoyl-L-alanyl-D-glutamyl-meso-2,6-diaminopimeloyl-D-alanyl-D-alanine + UDP-N-acetyl-alpha-D-glucosamine = di-trans,octa-cis-undecaprenyl diphospho-[N-acetyl-alpha-D-glucosaminyl-(1->4)]-N-acetyl-alpha-D-muramoyl-L-alanyl-D-glutamyl-meso-2,6-diaminopimeloyl-D-alanyl-D-alanine + UDP + H(+) [RHEA:31227]
  Location: Cell inner membrane; Peripheral membrane protein; Cytoplasmic side
  Evidence for the pathway: by sequence model
